TGOLN2: pathway-derived functional interactions
Reactome functional interaction network. Organism: Homo sapiens.

TGOLN2 acts on and is acted on by [activation, catalysis, same complex, shared input] FAM20C.
TGOLN2 is acted on by [activation] FAM20A.
TGOLN2 is functionally linked, without direction, to [same complex, shared input] AAK1, ACTR2, ACTR3, AMPH, ARPC1A, ARPC2, ARPC3, ARPC4, ARPC5, BIN1, CLTA, CLTB, CLTC, CLTCL1, CTTN, DNAJC6, DNM2, EPS15, FCHO1, FCHO2, FNBP1, FNBP1L, GAK, GAPVD1, HIP1, HIP1R, HSPA8, ITSN1, NECAP1, OCRL, PACSIN2, PIK3C2A, RAB5A, REPS1, SGIP1, SH3GL2, SNX9, SYNJ1, SYNJ2, TRIP10, WASL.
TGOLN2 is inhibited by (-) [inhibition, same complex, shared input] AP2A1, AP2A2, AP2B1, AP2M1, AP2S1.